Peptidoglycan degradation in Escherichia coli (strain K12)

Class: Cell wall degradation

Member: Murein peptide amidase A, gene mpaA (b1326), UniProt P0ACV6, EC 3.4.17.-
  L-alanyl-gamma-D-glutamyl-meso-2,6-diaminopimelate + H2O = L-alanyl-D-glutamate + meso-2,6-diaminopimelate [RHEA:28398] PMID:12511517, PMID:22970852
  Cofactors: Zn(2+)
  Regulation: Inhibited by EDTA.
  Location: Cytoplasm
  Evidence for the pathway: curator inference (PMID:22970852)
